Regulon: S15 regulon
Species: Pseudomonas entomophila L48
Database: RegPrecise 3
Biological process: Ribosome biogenesis
Regulator family: RF00114
Regulog: S15 - Pseudomonadaceae
Regulator type: RNA regulatory element
Size: 1 genes in 1 operons
Method: comparative genomics reconstruction; positions are relative to the first gene's start codon

Regulated operons:
- rpsO. Element: TGGACCCCGCTTGCG... at -40 (score 50.4). Genes: rpsO (PSEEN0798): SSU ribosomal protein S15p (S13e).
